22-hydroxycholesterol
Rattus norvegicus, Comparative Toxicogenomics Database, MeSH C003585

Interactions in context:
- [22-hydroxycholesterol co-treated with Alitretinoin] results in increased expression of ABCA1 mRNA (PMID 17478430)
- [22-hydroxycholesterol co-treated with Alitretinoin] results in increased expression of ABCA1 protein (PMID 17478430)

Effects on cell and tissue processes:
- 22-hydroxycholesterol results in increased androgen biosynthetic process, in Leydig Cells, Cells, Cultured (PMID 31184881)
- 22-hydroxycholesterol results in increased androgen biosynthetic process, in Leydig Cells (PMID 33862173)
- [22-hydroxycholesterol results in increased androgen biosynthetic process] which results in increased chemical synthesis of Androstane-3,17-diol, in Leydig Cells, Cells, Cultured (PMID 31184881)
- di-n-butyltin inhibits the reaction [22-hydroxycholesterol results in increased androgen biosynthetic process], in Leydig Cells (PMID 33862173)
- 22-hydroxycholesterol affects androgen metabolic process, in Leydig Cells (PMID 32898603)
- 22-hydroxycholesterol affects androgen metabolic process, in Leydig Cells, Cells, Cultured (PMID 27148549)
- [22-hydroxycholesterol affects androgen metabolic process] which results in increased abundance of Androstane-3,17-diol, in Leydig Cells, Cells, Cultured (PMID 27148549)
- [22-hydroxycholesterol affects androgen metabolic process] which results in increased abundance of Testosterone, in Leydig Cells, Cells, Cultured (PMID 27148549)
- [22-hydroxycholesterol affects androgen metabolic process] which results in increased secretion of Dihydrotestosterone metabolite, in Leydig Cells (PMID 32898603)
- [22-hydroxycholesterol affects androgen metabolic process] which results in increased secretion of Testosterone, in Leydig Cells (PMID 32898603)
- Dibutyl Phthalate inhibits the reaction [[22-hydroxycholesterol affects androgen metabolic process] which results in increased abundance of Androstane-3,17-diol], in Leydig Cells, Cells, Cultured (PMID 27148549)
- Dibutyl Phthalate inhibits the reaction [[22-hydroxycholesterol affects androgen metabolic process] which results in increased abundance of Testosterone], in Leydig Cells, Cells, Cultured (PMID 27148549)
- monobutyl phthalate inhibits the reaction [[22-hydroxycholesterol affects androgen metabolic process] which results in increased abundance of Androstane-3,17-diol], in Leydig Cells, Cells, Cultured (PMID 27148549)
- trimethyltin inhibits the reaction [[22-hydroxycholesterol affects androgen metabolic process] which results in increased secretion of Dihydrotestosterone metabolite], in Leydig Cells (PMID 32898603)
- trimethyltin inhibits the reaction [[22-hydroxycholesterol affects androgen metabolic process] which results in increased secretion of Testosterone], in Leydig Cells (PMID 32898603)
- [22-hydroxycholesterol co-treated with Alitretinoin] promotes the reaction [APOA1 protein results in increased cholesterol efflux], in Fetus, Astrocytes, Cells, Cultured (PMID 17478430)
- [22-hydroxycholesterol co-treated with Alitretinoin] results in increased cholesterol efflux, in Fetus, Astrocytes, Cells, Cultured (PMID 17478430)
- [Aflatoxin B1 results in increased negative regulation of bile acid biosynthetic process] which results in decreased abundance of 22-hydroxycholesterol, in Intestines, Feces (PMID 34358323)
- 22-hydroxycholesterol results in increased progesterone biosynthetic process, in Granulosa Cells, Cells, Cultured (PMID 28859904)
- 22-hydroxycholesterol results in increased testosterone secretion, in Leydig Cells, Cells, Cultured (PMID 19603415)
